Reaction: acetyl-CoA + carboxyacetyl-[acyl-carrier protein] = CO2 + CoA + acetoacetyl-[acp]
Not balanced or not checked.

The same reaction in each source database:
- BiGG: Acetoacetyl-ACP + CO2 CO2 + Coenzyme A = Acetyl-CoA + H+ + Malonyl-[acyl-carrier protein]
- KEGG: Acetyl-CoA + Malonyl-[acyl-carrier protein] <=> Acetoacetyl-[acp] + CoA + CO2

Names: Beta-ketoacyl-ACP synthase (2); acetyl-CoA:malonyl-[acyl-carrier protein] C-acetyltransferase (decarboxylating); beta-ketoacyl-[acyl-carrier-protein] synthase III
EC numbers: 2.3.1.180 (beta-ketoacyl-[acyl-carrier-protein] synthase III)
Source identifiers: BiGG KAS15, KEGG R10707
MetaNetX MNXR189686
